Organism: Gallus gallus

Steps in order:

1. viral dsRNA binds the toll-like receptor 3 (TLR3)
Inputs: 2 TLR3(1-1011) [endosome membrane] + IBV dsRNA intermediate form [endosome lumen]
Outputs: viral dsRNA:TLR3 [endosome membrane]
Viral dsRNA triggers an antiviral pathway mediated by toll like receptor 3. TLR3 dimerization occurs upon ligand binding to positively charged residues on the ectodomain termini of TLR3 which are responsible for the interaction with sugar-phosphate groups of dsRNA.
Where:
  viral dsRNA:TLR3 = complex of 2 TLR3(1-1011), IBV dsRNA intermediate form
PMID: 18420935, 25378498, 17316136
Leads to: step 2

2. viral dsRNA : TRL3 recruits TICAM1
Inputs: viral dsRNA:TLR3 [endosome membrane] + 2 TICAM1(1-735) [cytosol]
Outputs: viral dsRNA : TLR3 : TICAM1 [endosome membrane]
TICAM1 (or TRIF) is known to be an essential and exclusive adaptor used by TLR3 ; all the poly(I:C)-induced pathways leading to NFkB and IRF3 activation were abolished in TRIF–/– mice (Yamamoto et al. 2003).
Human TICAM1 consists of an N-terminal region (1–234), a TIR domain (235–500), and a C-terminal region (501–680).
The N-terminal region of TICAM1 harbors TRAF (TNF receptor associated factor) family proteins and forms complexes containing IRF-3 and/or NFkB -activating kinases.
The C-terminal region of TICAM1 can recruit receptor-interacting protein-1 (RIP-1), and this event is followed by the activation of IKK complex .
Chicken TICAM1 encodes a 735 amino-acid protein that shares 31% sequence identity with its human and mouse orthologs.
Where:
  viral dsRNA : TLR3 : TICAM1 = complex of 2 TICAM1(1-735), viral dsRNA:TLR3
PMID: 12539043, 17676477, 12855817
Leads on, in another pathway, to: IKK epsilon is recruited to the Viral dsRNA:TLR3:TICAM1 complex; TBK1 is recruited to the Viral dsRNA:TLR3:TICAM1 complex; TRAF6 binds to p-IRAK2 complexed with activated TLR7 or TLR21; viral dsRNA:TRL3:TICAM1 activates RIP1; viral dsRNA: TLR3: TICAM1 recruits TRAF6

Participating genes (sub-pathways included) (45): CHUK, DUSP14, DUSP16, DUSP3, DUSP4, DUSP5, DUSP8, ENSGALP00000020155, ENSGALP00000021757, IRF3, JUN, MAP2K2, MAP2K4, MAP3K7, MAP3K7IP3, MAPK10, MAPK12, MAPK13, MAPK14, MAPK3, MAPK8, MAPK9, MAPKAPK2, MAPKAPK3, MKP1, MKP3, NFKB1, NFKBIA, RCJMB04_15c17, RCJMB04_18i8, RCJMB04_25f21, RCJMB04_29d24, RCJMB04_29g15, RCJMB04_3o20, RCJMB04_8f10, RELA, RIP-1, RPS27A, TBK1, TICAM1, TLR3, TRAF6, UBA52, UBB, UBE2V1

Pathway: TLR3 cascade
Reactome R-GGA-434048; GO: toll-like receptor 3 signaling pathway (GO:0034138)

Part of: Toll-like receptors (TLR) cascades
Contains the pathways:
- IKK related kinases bound to dsRNA:TLR3:TICAM1 activate IRF3
- NFkB activation mediated by RIP1 complexed with activated TLR3
- TRAF6 mediated induction of proinflammatory cytokines

Toll-like receptor 3 (TLR3) as was shown for mammals is expressed on myeloid dendritic cells, respiratory epithelium, and macrophages, and appears to play a central role in mediating both the antiviral and inflammatory responses of the innate immunity in combating viral infections.
Chicken TLR3 protein shows 61% identity to human TLR3.
The chicken ortholog of mammalian TLR3 specifically recognizes poly I:C, a dsRNA analogue, like its mammalian counterpart. In the chicken as in mammals, poly I:C rapidly induces type 1 IFN.
PMID: 18241342, 15733829, 17316136, 17870162, 18202435, 19627256